ACCSL (Homo sapiens): relations recorded in Comparative Toxicogenomics Database

ACCSL is affected by Resveratrol [PMID 23557933]; benzo[a]pyrene [PMID 27901495, 30157460]; valproic acid [PMID 29154799].